Neolinustatin (cpd05251) in ModelSEED biochemistry

formula C17H29NO11, charge 0, mass 423.0; SMILES CCC(C)(C#N)O[C@@H]1O[C@H](CO[C@@H]2O[C@H](CO)[C@@H](O)[C@H](O)[C@H]2O)[C@@H](O)[C@H](O)[C@H]1O; InChIKey WOSYVGNDRYBQCQ-BARGLTKPSA-N

Synonyms: [(2R)-2-(6-O-beta-D-glucopyranosyl-beta-D-glucopyranosyloxy)-2-methylbutyronitrile)]; butanenitrile

KEGG C08336; MetaCyc CPD-14596

Consumed in:
- H2O + Neolinustatin <=> beta-D-Glucose + Lotaustralin (rxn37737, EC 3.2.1.21)
- H2O + Neolinustatin <=> D-Glucose + Lotaustralin (rxn46141)